PAUWELS_NINJA/WT-TREATED-CORONATINE_UP
Arabidopsis thaliana, PlantGSEA

Up-Differentially expressed genes in NINJA vs wild-type plants treated with 0.5 ?M coronatine (Table S4 PubmedID:20360743)

Jasmonoyl-isoleucine (JA-Ile) is a plant hormone that regulates a broad array of plant defence and developmental processes. JA-Ile-responsive gene expression is regulated by the transcriptional activator MYC2 that interacts physically with the jasmonate ZIM-domain (JAZ) repressor proteins. On perception of JA-Ile, JAZ proteins are degraded and JA-Ile-dependent gene expression is activated. The molecular mechanisms by which JAZ proteins repress gene expression remain unknown. Here we show that the Arabidopsis JAZ proteins recruit the Groucho/Tup1-type co-repressor TOPLESS (TPL) and TPL-related proteins (TPRs) through a previously uncharacterized adaptor protein, designated Novel Interactor of JAZ (NINJA). NINJA acts as a transcriptional repressor whose activity is mediated by a functional TPL-binding EAR repression motif. Accordingly, both NINJA and TPL proteins function as negative regulators of jasmonate responses. Our results point to TPL proteins as general co-repressors that affect multiple signalling pathways through the interaction with specific adaptor proteins. This new insight reveals how stress-related and growth-related signalling cascades use common molecular mechanisms to regulate gene expression in plants

Authors: Liming Lai and Xijin Ge
Collection: Literature

Genes (162):
AT4G21910 CYP71A13 CYP71B37 PBS3 BSMT1 RGLG3 ERD1 ADT5 AT1G54010 GSTU6 AT1G07930 ELI3-2 AT1G06620 AT3G01345 CYP79B3 AT5G61890 AT2G03980 MEB1 GSTF7 BIP1 LAS1 NAC3 DIR5 MTHFR1 MYB7
PME3 PP2-B11 PBP1 AT1G19680 Tudor1 HSC70-1 UGT76B1 GSH2 AT4G10500 AT2G30720 AT3G56200 AT2G30830 HMT3 MYB34 LOX2 CPN60B ERF2 TRFL8 TPS04 AT3G09950 AT1G14250 MSRB8 JAZ6 PAD3 JAZ7
JAL23 JAL34 LOX3 MVP1 AT1G52000 ACT1 PLA2A CYP83B1 MRD1 JAZ5 TRP1 GPT2 AT3G22275 AT3G28220 NAI1 GLL22 AT4G03420 AIG1 AT3G28270 AGP5 XBAT34 AT2G22200 BIP2 VAR2 AT4G18950
AT14A NUDT3 AT2G18690 BGL2 JAZ8 AT3G27415 AT5G26270 SAG13 ZW9 AT4G25780 ERF-1 AT5G41120 NAI2 FLR1 AT4G11320 rpl22 ABCG40 rps18 SHD AT5G12340 AT4G11310 WRKY62 AT2G17500 FLOT1 CSLA10
MSRB7 MDHAR AT1G68620 PGL5 CORI3 CINV1 CYP82G1 MSRB6 EXL4 BGLU18 AT2G38240 ASN1 rps8 AT1G14120 psbK AT2G25450 AT1G15670 MPK17 PLDALPHA1 JR1 NSP1 BCS1 NSP2 EDS5 rpl33
AAS GSTU4 SIR EDA39 SMZ DFL2 MYB47 XTH24 TAT3 MBP1 AT2G15760 MBP2 HR4 JAZ10 AT1G14240 AT5G02940 ALD1 TSA1 HB-7 AT1G52380 MAPKKK21 AT5G28237 PES2 AT3G20370 AT5G65380
AT3G22160 AT3G27809 CYP94C1 AT4G23420 TPS02 AT5G43745 AT1G54020 CNX1 CYP94B1 CYT1 MAPKKK19 THI2.1
